Organism: Sordaria macrospora (strain ATCC MYA-333 / DSM 997 / K(L3346) / K-hell)

Sub-pathway: chorismate from D-erythrose 4-phosphate and phosphoenolpyruvate
Step 2 of 7: Pentafunctional AROM polypeptide, gene SMAC_02366, UniProt D1ZA70, EC 4.2.3.4, 2.5.1.19, 2.7.1.71, 4.2.1.10, 1.1.1.25
  7-phospho-2-dehydro-3-deoxy-D-arabino-heptonate = 3-dehydroquinate + phosphate [RHEA:21968]
  3-dehydroquinate = 3-dehydroshikimate + H2O [RHEA:21096]
  shikimate + NADP(+) = 3-dehydroshikimate + NADPH + H(+) [RHEA:17737]
  shikimate + ATP = 3-phosphoshikimate + ADP + H(+) [RHEA:13121]
  3-phosphoshikimate + phosphoenolpyruvate = 5-O-(1-carboxyvinyl)-3-phosphoshikimate + phosphate [RHEA:21256]
  Cofactors: Zn(2+)
  Location: Cytoplasm
  Function: The AROM polypeptide catalyzes 5 consecutive enzymatic reactions in prechorismate polyaromatic amino acid biosynthesis.
  Evidence for the pathway: by sequence model
Step 3 of 7: Pentafunctional AROM polypeptide, gene SMAC_02366, UniProt D1ZA70, EC 4.2.3.4, 2.5.1.19, 2.7.1.71, 4.2.1.10, 1.1.1.25
  7-phospho-2-dehydro-3-deoxy-D-arabino-heptonate = 3-dehydroquinate + phosphate [RHEA:21968]
  3-dehydroquinate = 3-dehydroshikimate + H2O [RHEA:21096]
  shikimate + NADP(+) = 3-dehydroshikimate + NADPH + H(+) [RHEA:17737]
  shikimate + ATP = 3-phosphoshikimate + ADP + H(+) [RHEA:13121]
  3-phosphoshikimate + phosphoenolpyruvate = 5-O-(1-carboxyvinyl)-3-phosphoshikimate + phosphate [RHEA:21256]
  Cofactors: Zn(2+)
  Location: Cytoplasm
  Evidence for the pathway: by sequence model
Step 4 of 7: Pentafunctional AROM polypeptide, gene SMAC_02366, UniProt D1ZA70, EC 4.2.3.4, 2.5.1.19, 2.7.1.71, 4.2.1.10, 1.1.1.25
  7-phospho-2-dehydro-3-deoxy-D-arabino-heptonate = 3-dehydroquinate + phosphate [RHEA:21968]
  3-dehydroquinate = 3-dehydroshikimate + H2O [RHEA:21096]
  shikimate + NADP(+) = 3-dehydroshikimate + NADPH + H(+) [RHEA:17737]
  shikimate + ATP = 3-phosphoshikimate + ADP + H(+) [RHEA:13121]
  3-phosphoshikimate + phosphoenolpyruvate = 5-O-(1-carboxyvinyl)-3-phosphoshikimate + phosphate [RHEA:21256]
  Cofactors: Zn(2+)
  Location: Cytoplasm
  Function: The AROM polypeptide catalyzes 5 consecutive enzymatic reactions in prechorismate polyaromatic amino acid biosynthesis.
  Evidence for the pathway: by sequence model
Step 5 of 7: Pentafunctional AROM polypeptide, gene SMAC_02366, UniProt D1ZA70, EC 4.2.3.4, 2.5.1.19, 2.7.1.71, 4.2.1.10, 1.1.1.25
  7-phospho-2-dehydro-3-deoxy-D-arabino-heptonate = 3-dehydroquinate + phosphate [RHEA:21968]
  3-dehydroquinate = 3-dehydroshikimate + H2O [RHEA:21096]
  shikimate + NADP(+) = 3-dehydroshikimate + NADPH + H(+) [RHEA:17737]
  shikimate + ATP = 3-phosphoshikimate + ADP + H(+) [RHEA:13121]
  3-phosphoshikimate + phosphoenolpyruvate = 5-O-(1-carboxyvinyl)-3-phosphoshikimate + phosphate [RHEA:21256]
  Cofactors: Zn(2+)
  Location: Cytoplasm
  Evidence for the pathway: by sequence model
Step 6 of 7: Pentafunctional AROM polypeptide, gene SMAC_02366, UniProt D1ZA70, EC 4.2.3.4, 2.5.1.19, 2.7.1.71, 4.2.1.10, 1.1.1.25
  7-phospho-2-dehydro-3-deoxy-D-arabino-heptonate = 3-dehydroquinate + phosphate [RHEA:21968]
  3-dehydroquinate = 3-dehydroshikimate + H2O [RHEA:21096]
  shikimate + NADP(+) = 3-dehydroshikimate + NADPH + H(+) [RHEA:17737]
  shikimate + ATP = 3-phosphoshikimate + ADP + H(+) [RHEA:13121]
  3-phosphoshikimate + phosphoenolpyruvate = 5-O-(1-carboxyvinyl)-3-phosphoshikimate + phosphate [RHEA:21256]
  Cofactors: Zn(2+)
  Location: Cytoplasm
  Function: The AROM polypeptide catalyzes 5 consecutive enzymatic reactions in prechorismate polyaromatic amino acid biosynthesis.
  Evidence for the pathway: by sequence model

Pathway: chorismate biosynthesis (metabolic intermediate biosynthesis) in Sordaria macrospora (strain ATCC MYA-333 / DSM 997 / K(L3346) / K-hell).
